MNXR202543: reaction in the MetaNetX namespace

Reaction: NADH + 5-hydroxypentan-2-one + H(+) + NH4(+) = 5-hydroxypentan-2-amine + NAD(+) + H2O
Mass and charge balanced.

The same reaction in each source database:
- Rhea 76887: 5-hydroxypentan-2-amine + NAD(+) + H2O = 5-hydroxypentan-2-one + NH4(+) + NADH + H(+)
